Organism: Thermosynechococcus vestitus (strain NIES-2133 / IAM M-273 / BP-1)

Member: Phosphomethylpyrimidine synthase, gene thiC (tlr0334), UniProt Q8DLZ2, EC 4.1.99.17
  5-amino-1-(5-phospho-beta-D-ribosyl)imidazole + S-adenosyl-L-methionine = 4-amino-2-methyl-5-(phosphooxymethyl)pyrimidine + CO + 5'-deoxyadenosine + formate + L-methionine + 3 H(+) [RHEA:24840]
  Cofactors: [4Fe-4S] cluster
  Evidence for the pathway: by sequence model
Member: Thiazole synthase, gene thiG (tll0065), UniProt Q8DMP6, EC 2.8.1.10
  [ThiS sulfur-carrier protein]-C-terminal-Gly-aminoethanethioate + 2-iminoacetate + 1-deoxy-D-xylulose 5-phosphate = [ThiS sulfur-carrier protein]-C-terminal Gly-Gly + 2-[(2R,5Z)-2-carboxy-4-methylthiazol-5(2H)-ylidene]ethyl phosphate + 2 H2O + H(+) [RHEA:26297]
  Location: Cytoplasm
  Function: Catalyzes the rearrangement of 1-deoxy-D-xylulose 5-phosphate (DXP) to produce the thiazole phosphate moiety of thiamine. Sulfur is provided by the thiocarboxylate moiety of the carrier protein ThiS. In vitro, sulfur can be provided by H(2)S.
  Evidence for the pathway: by sequence model

Sub-pathway: thiamine phosphate from 4-amino-2-methyl-5-diphosphomethylpyrimidine and 4-methyl-5-(2-phosphoethyl)-thiazole
Step 1 of 1: Thiamine-phosphate synthase, gene thiE (tlr1947), UniProt Q8DHK2, EC 2.5.1.3
  2-[(2R,5Z)-2-carboxy-4-methylthiazol-5(2H)-ylidene]ethyl phosphate + 4-amino-2-methyl-5-(diphosphooxymethyl)pyrimidine + 2 H(+) = thiamine phosphate + CO2 + diphosphate [RHEA:47844]
  2-(2-carboxy-4-methylthiazol-5-yl)ethyl phosphate + 4-amino-2-methyl-5-(diphosphooxymethyl)pyrimidine + 2 H(+) = thiamine phosphate + CO2 + diphosphate [RHEA:47848]
  4-methyl-5-(2-phosphooxyethyl)-thiazole + 4-amino-2-methyl-5-(diphosphooxymethyl)pyrimidine + H(+) = thiamine phosphate + diphosphate [RHEA:22328]
  Cofactors: Mg(2+)
  Function: Condenses 4-methyl-5-(beta-hydroxyethyl)thiazole monophosphate (THZ-P) and 2-methyl-4-amino-5-hydroxymethyl pyrimidine pyrophosphate (HMP-PP) to form thiamine monophosphate (TMP).
  Evidence for the pathway: by sequence model

Pathway: thiamine diphosphate biosynthesis (cofactor biosynthesis) in Thermosynechococcus vestitus (strain NIES-2133 / IAM M-273 / BP-1).
